References for The OmpG Porin (OmpG) Family (TC 1.B.21)
=======================================================

Anbazhagan, V., J. Qu, J.H. Kleinschmidt, and D. Marsh. (2008). Incorporation of outer membrane protein OmpG in lipid membranes: protein-lipid interactions and β-barrel orientation. Biochemistry 47: 6189-6198.
Condemine, G., C. Berrier, J. Plumbridge, and A. Ghazi. (2005). Function and expression of an N-acetylneuraminic acid-inducible outer membrane channel in Escherichia coli. J. Bacteriol. 187: 1959-1965.
Conlan, S., Y. Zhang, S. Cheley, and H. Bayley. (2000). Biochemical and biophysical characterization of OmpG: A monomeric porin. Biochemistry 39: 11845-11854.
Damaghi, M., C. Bippes, S. Köster, O. Yildiz, S.A. Mari, W. Kühlbrandt, and D.J. Muller. (2010). pH-dependent interactions guide the folding and gate the transmembrane pore of the β-barrel membrane protein OmpG. J. Mol. Biol. 397: 878-882.
Damaghi, M., K.T. Sapra, S. Köster, &.#.2.1.4.;. Yildiz, W. Kühlbrandt, and D.J. Muller. (2010). Dual energy landscape: the functional state of the β-barrel outer membrane protein G molds its unfolding energy landscape. Proteomics 10: 4151-4162.
Damaghi, M., S. Köster, C.A. Bippes, O. Yildiz, and D.J. Müller. (2011). One β hairpin follows the other: exploring refolding pathways and kinetics of the transmembrane β-barrel protein OmpG. Angew Chem Int Ed Engl 50: 7422-7424.
Dartigalongue, C., H. Nikaido, and S. Raina. (2000). Protein folding in the periplasm in the absence of primary oxidant DsbA: modulation of redox poential in periplasmic space via OmpL porin. EMBO J. 19: 5980-5988.
Fajardo, D.A., J. Cheung, C. Ito, E. Sugawara, H. Nikaido, and R. Misra. (1998). Biochemistry and regulation of a novel Escherichia coli K-12 porin protein, OmpG, which produces unusually large channels. J. Bacteriol. 180: 4452-4459.
Freeman, T.C., Jr, S.J. Landry, and W.C. Wimley. (2011). The prediction and characterization of YshA, an unknown outer-membrane protein from Salmonella typhimurium. Biochim. Biophys. Acta. 1808: 287-297.
Grosse, W., G. Psakis, B. Mertins, P. Reiss, D. Windisch, F. Brademann, J. Bürck, A. Ulrich, U. Koert, and L.O. Essen. (2014). Structure-based engineering of a minimal porin reveals loop-independent channel closure. Biochemistry 53: 4826-4838.
Kahlstatt, J., , P. Reiß, , T. Halbritter, , L.O. Essen, , U. Koert, , and A. Heckel,. (2018). A light-triggered transmembrane porin. Chem Commun (Camb) 54: 9623-9626.
Korkmaz, F., K. van Pee, and &.#.2.1.4.;. Yildiz. (2015). IR-spectroscopic characterization of an elongated OmpG mutant. Arch Biochem Biophys 576: 73-79.
Korkmaz-Ozkan, F., S. Köster, W. Kühlbrandt, W. Mäntele, and O. Yildiz. (2010). Correlation between the OmpG secondary structure and its pH-dependent alterations monitored by FTIR. J. Mol. Biol. 401: 56-67.
Köster, S., K. van Pee, and &.#.2.1.4.;. Yildiz. (2015). Purification, Refolding, and Crystallization of the Outer Membrane Protein OmpG from Escherichia coli. Methods Enzymol 557: 149-166.
Liang, B., and L.K. Tamm. (2007). Structure of outer membrane protein G by solution NMR spectroscopy. Proc. Natl. Acad. Sci. U.S.A. 104: 16140-16145.
Lin, M., G. Zhang, M. Fahie, L.K. Morgan, M. Chen, T.A. Keiderling, L.J. Kenney, and J. Liang. (2017). Engineering a Novel Porin OmpGF Via Strand Replacement from Computational Analysis of Sequence Motif. Biochim. Biophys. Acta. Biomembr 1859: 1180-1189.
Mari, S.A., S. Köster, C.A. Bippes, O. Yildiz, W. Kühlbrandt, and D.J. Muller. (2010). pH-induced conformational change of the β-barrel-forming protein OmpG reconstituted into native E. coli lipids. J. Mol. Biol. 396: 610-616.
Perez-Rathke, A., M.A. Fahie, C. Chisholm, J. Liang, and M. Chen. (2018). Mechanism of OmpG pH-Dependent Gating from Loop Ensemble and Single Channel Studies. J. Am. Chem. Soc. 140: 1105-1115.
Retel, J.S., A.J. Nieuwkoop, M. Hiller, V.A. Higman, E. Barbet-Massin, J. Stanek, L.B. Andreas, W.T. Franks, B.J. van Rossum, K.R. Vinothkumar, L. Handel, G.G. de Palma, B. Bardiaux, G. Pintacuda, L. Emsley, W. Kühlbrandt, and H. Oschkinat. (2017). Structure of outer membrane protein G in lipid bilayers. Nat Commun 8: 2073.
Sardesai, A.A., P. Genevaux, F. Schwager, D. Ang, and C. Georgopoulos. (2003). The OmpL porin does not modulate redox potential in the periplasmic space of Escherichia coli. EMBO J. 22: 1461-1466.
Schmitt, C., J.A. Bafna, B. Schmid, S. Klingl, S. Baier, B. Hemmis, R. Wagner, M. Winterhalter, and L.M. Voll. (2019). Manipulation of charge distribution in the arginine and glutamate clusters of the OmpG pore alters sugar specificity and ion selectivity. Biochim. Biophys. Acta. Biomembr 1861: 183021.
Shevchik, V.E. and N. Hugouvieux-Cotte-Pattat. (2003). PaeX, a second pectin acetylesterase of Erwinia chrysanthemi 3937. J. Bacteriol. 185: 3091-3100.
Utsunomia, C., C. Hori, K. Matsumoto, and S. Taguchi. (2017). Investigation of the Escherichia coli membrane transporters involved in the secretion of d-lactate-based oligomers by loss-of-function screening. J Biosci Bioeng 124: 635-640.